2-methylresorcinol
Homo sapiens, Comparative Toxicogenomics Database, MeSH C049083

2-methylresorcinol binds to protein:
- AR (PMID 28115641)

Effects on cell and tissue processes:
- [2-methylresorcinol co-treated with avobenzone] results in decreased androgen receptor signaling pathway, in Cell Line, Tumor (PMID 28115641)
- 2-methylresorcinol results in decreased androgen receptor signaling pathway, in Cell Line, Tumor (PMID 28115641)
- [2-methylresorcinol co-treated with Butylated Hydroxyanisole co-treated with avobenzone] results in increased glucocorticoid receptor signaling pathway, in Cell Line, Tumor (PMID 28115641)
- [2-methylresorcinol co-treated with Butylated Hydroxyanisole] results in increased glucocorticoid receptor signaling pathway, in Cell Line, Tumor (PMID 28115641)
- 2-methylresorcinol results in decreased glucocorticoid receptor signaling pathway, in Cell Line, Tumor (PMID 28115641)
- 2-methylresorcinol results in increased glucocorticoid receptor signaling pathway, in Cell Line, Tumor (PMID 28115641)
